Profilin 1 complex
Organism: Mus musculus
Source: CORUM 5.0

Subunits:
- Actg1
- Cltc
- Hspa8
- Pfn1
- Tubb2b
- Vcp